# hsa-miR-6722-5p

Organism: Homo sapiens
Source: miRTarBase
Content: experimentally tested microRNA to target interactions; genes are those of the organism named

Weak evidence from HITS-CLIP, PMID 19536157 (2):
ADAM17, TEDC1

Weak evidence from HITS-CLIP, PMID 21572407 (1):
- RRP36 (ribosomal RNA processing 36)

Weak evidence from HITS-CLIP, PMID 23313552 (3):
- MIDN (midnolin)
- NDEL1 (nudE neurodevelopment protein 1 like 1)
- SMIM12 (small integral membrane protein 12)

Weak evidence from HITS-CLIP, PMID 23824327 (39):
- ADM2 (adrenomedullin 2)
- ANKRD9 (ankyrin repeat domain 9)
- APTX (aprataxin)
- ARFIP2 (ARF interacting protein 2)
- ARSK (arylsulfatase family member K)
- ATF7IP (activating transcription factor 7 interacting protein)
- C3 (complement C3)
- DFFA (DNA fragmentation factor subunit alpha)
- GRID1 (glutamate ionotropic receptor delta type subunit 1)
- INO80 (INO80 complex ATPase subunit)
- KCMF1 (potassium channel modulatory factor 1)
- KDM2B (lysine demethylase 2B)
- LRAT (lecithin retinol acyltransferase)
- MRPL36 (mitochondrial ribosomal protein L36)
- MSANTD4 (Myb/SANT DNA binding domain containing 4 with coiled-coils)
- MTA3 (metastasis associated 1 family member 3)
- MYO1F (myosin IF)
- NOM1 (nucleolar protein with MIF4G domain 1)
- ORAI2 (ORAI calcium release-activated calcium modulator 2)
- OXA1L (OXA1L mitochondrial inner membrane insertase)
- PLEKHM3 (pleckstrin homology domain containing M3)
- PNPT1 (polyribonucleotide nucleotidyltransferase 1)
- PROSER2 (proline and serine rich 2)
- RBL1 (RB transcriptional corepressor like 1)
- RNF170 (ring finger protein 170)
- RNF19B (ring finger protein 19B)
- RPL34 (ribosomal protein L34)
- SEMA3E (semaphorin 3E)
- SLC16A10 (solute carrier family 16 member 10)
- SLC25A51 (solute carrier family 25 member 51)
- SYNJ2 (synaptojanin 2)
- SYNPO2L (synaptopodin 2 like)
- TIAL1 (TIA1 cytotoxic granule associated RNA binding protein like 1)
- TMIGD2 (transmembrane and immunoglobulin domain containing 2)
- UQCRQ (ubiquinol-cytochrome c reductase complex III subunit VII)
- ZBTB8A (zinc finger and BTB domain containing 8A)
- ZFP62 (ZFP62 zinc finger protein)
- ZNF333 (zinc finger protein 333)
- ZNF490 (zinc finger protein 490)

Weak evidence from HITS-CLIP, PMID 24906430 (1):
RHBDL2

Weak evidence from HITS-CLIP, PMID 27418678 (1):
- MATN1 (matrilin 1)

Weak evidence from HITS-CLIP, PMID 28735896 (1):
- PFAS (phosphoribosylformylglycinamidine synthase)

Weak evidence from PAR-CLIP, PMID 22012620 (2):
ABCF1, APOA1

Weak evidence from PAR-CLIP, PMID 23446348 (2):
- ZNRF2 (zinc and ring finger 2)
- MAP3K12 (mitogen-activated protein kinase kinase kinase 12)

Weak evidence from PAR-CLIP, PMID 23592263 (1):
TTLL9

Weak evidence from PAR-CLIP, PMID 26701625 (2):
- DGCR8 (DGCR8 microprocessor complex subunit)
- EEIG1 (estrogen-induced osteoclastogenesis regulator 1)

Weak evidence from PAR-CLIP, PMID 27292025 (5):
ECE1, NDUFS1, NOL10, TARS2, TMEM250
